Organism: Syntrophobacter fumaroxidans (strain DSM 10017 / MPOB)

Member: 7-cyano-7-deazaguanine synthase, gene queC (Sfum_1984), UniProt A0LJR5, EC 6.3.4.20
  7-carboxy-7-carbaguanine + NH4(+) + 2 ATP => 7-cyano-7-carbaguanine + 2 AMP + 2 diphosphate + 2 H(+) [RHEA:27982]
  7-carboxy-7-carbaguanine + ATP + H(+) => 7-carboxyadenylyl-7-carbaguanine + diphosphate [RHEA:85175]
  7-carboxyadenylyl-7-carbaguanine + NH4(+) => 7-amido-7-carbaguanine + AMP + 2 H(+) [RHEA:85179]
  7-amido-7-carbaguanine + ATP => 7-iminomethyladenylyl-7-carbaguanine + diphosphate [RHEA:85183]
  7-iminomethyladenylyl-7-carbaguanine => 7-cyano-7-carbaguanine + AMP + H(+) [RHEA:85187]
  Cofactors: Zn(2+)
  Evidence for the pathway: by sequence model

Pathway: 7-cyano-7-deazaguanine biosynthesis (purine metabolism) in Syntrophobacter fumaroxidans (strain DSM 10017 / MPOB).
